MNXR97640: DTDP transport via ADP antiport

Reaction: dTDP [side 1] + ADP [side 2] = dTDP [side 2] + ADP [side 1]
Mass and charge balanced. Transport between compartments.
Compounds:
- dTDP (MNXM152; chebi:58369), C10H13N2O11P2, charge -3, SMILES CC1=CN([C@H]2C[C@H](O)[C@@H](COP(=O)([O-])OP(=O)([O-])[O-])O2)C(=O)NC1=O
- ADP (MNXM40333; chebi:456216), C10H12N5O10P2, charge -3, SMILES NC1=NC=NC2=C1N=CN2[C@@H]1O[C@H](COP(=O)([O-])OP(=O)([O-])[O-])[C@@H](O)[C@H]1O

The same reaction in each source database:
- BiGG DNDPt21m (DTDP transport via ADP antiport): ADP C10H12N5O10P2 [cytosol] + DTDP C10H13N2O11P2 [mitochondrion] = DTDP C10H13N2O11P2 [cytosol] + ADP C10H12N5O10P2 [mitochondrion]
- VMH DNDPt21m: ADP [mitochondrion] + dTDP [cytosol] => ADP [cytosol] + dTDP [mitochondrion]
